MNXR176011: RXN-11387.c

Reaction: NAD(P) (MNXM137) + 16alpha, 17-epoxy gibberellin A12 (MNXM741712) + H2O (WATER) = NAD(P)H (MNXM162231) + gibberellin A12 (MNXM496901) + O2 (MNXM735438)
Not balanced or not checked.
Compounds:
- NAD(P) (MNXM137; metacycM:NAD-P-OR-NOP), C21H25N7O14P2*, charge -1, SMILES [*]O[C@@H]1[C@H](O)[C@@H](COP(=O)([O-])OP(=O)([O-])OC[C@H]2O[C@@H]([N+]3=CC=CC(C(N)=O)=C3)[C@H](O)[C@@H]2O)O[C@H]1N1C=NC2=C(N)N=CN=C21
- 16alpha, 17-epoxy gibberellin A12 (MNXM741712; metacycM:CPD-12353), C20H26O5, charge -2, SMILES C[C@@]12CCC[C@@](C)(C(=O)[O-])[C@H]1[C@H](C(=O)[O-])[C@@]13C[C@@H](CC[C@@H]21)C1(CO1)C3
- H2O (WATER; mnx:WATER), H2O, charge 0, SMILES [H]O[H]
- NAD(P)H (MNXM162231; metacycM:NADH-P-OR-NOP), C21H26N7O14P2*, charge -2, SMILES [*]O[C@@H]1[C@H](O)[C@@H](COP(=O)([O-])OP(=O)([O-])OC[C@H]2O[C@@H](N3C=CCC(C(N)=O)=C3)[C@H](O)[C@@H]2O)O[C@H]1N1C=NC2=C1N=CN=C2N
- gibberellin A12 (MNXM496901; chebi:58627), C20H26O4, charge -2, SMILES C=C1C[C@]23C[C@H]1CC[C@H]2[C@]1(C)CCC[C@@](C)(C(=O)[O-])[C@H]1[C@@H]3C(=O)[O-]
- O2 (MNXM735438; chebi:15379), O2, charge 0, SMILES O=O
EC numbers: 1.14.-.-

The same reaction in each source database:
- ModelSEED rxn21760 (RXN-11387.c): O2 + H+ + Gibberellin A12 + NADH-P-OR-NOP = H2O + 16alpha, 17-epoxy GA12 + NAD-P-OR-NOP
- ModelSEED rxn21763 (RXN-11387.r): O2 + H+ + Gibberellin A12 + NADH-P-OR-NOP = H2O + 16alpha, 17-epoxy GA12 + NAD-P-OR-NOP
